Relations of Homo sapiens ACAT1 in HumanCyc, through Pathway Commons
The pairs below are inferred automatically from reactions and complexes. Any citations are for those, not for the pair itself.

ACAT1 catalyses a step that follows the step catalysed by AACS [PMID 17371050]; ABHD14B [PMID 17371050, 31478652]; ABHD5 [PMID 5725512, 17371050]; ACAA1 [PMID 5725512, 6766863, 11330072, 17371050]; ACAA2 [PMID 676035, 3709573, 4721607, 7649996, 7775433, 7923814 and 14 more]; ACLY [PMID 17371050, 22718913]; ACOT1 [PMID 5725512, 16940157, 17371050]; ACOT12 [PMID 5725512]; ACOT2 [PMID 676035, 3709573, 5725512, 9153233, 10092594, 10578051 and 13 more]; ACOT4 [PMID 5725512, 16940157, 17371050]; ACOT7 [PMID 676035, 5725512, 9153233, 10092594, 10578051, 10817395 and 7 more]; ACOT8 [PMID 5725512, 17371050]; ACOT9 [PMID 3709573, 5725512, 16940157, 17371050, 20470824, 22465940 and 3 more]; ACSS1 [PMID 676035, 4326157, 11150295, 16788062, 17371050, 17762044 and 2 more]; ACSS2 [PMID 10843999, 17371050]; ACSS3 [PMID 16788062, 17371050, 17762044, 20167786, 34289383]; AGPAT1 [PMID 838734, 5725512, 17371050]; AGPAT2 [PMID 5725512, 17371050]; AGPAT3 [PMID 5725512, 17371050]; AGPAT4 [PMID 5725512, 17371050]; AGPAT5 [PMID 5725512, 17371050]; ALAS1 [PMID 676035, 1939222, 2095458, 2263504, 3709573, 5725512 and 2 more]; ALAS2 [PMID 676035, 1939222, 2095458, 2263504, 3709573, 5725512 and 2 more]; ALDH1B1 [PMID 17371050]; ALDH3A1 [PMID 17371050].
ACAT1 catalyses a step that follows the step catalysed by ALDH3B1 [PMID 17371050]; ALDH3B2 [PMID 17371050]; ALDH6A1 [PMID 676035, 1527093, 6418146, 10947204, 17371050]; AWAT1 [PMID 5725512, 17371050]; AWAT2 [PMID 5725512, 17371050]; BAAT [PMID 5725512, 17371050]; CERS1 [PMID 5725512, 9872981, 17371050]; CERS2 [PMID 5725512, 17371050, 18165233, 20110363]; CERS3 [PMID 5725512, 17371050, 22038835]; CERS4 [PMID 5725512, 12912983, 17371050]; CERS5 [PMID 5725512, 16100120, 17371050]; CERS6 [PMID 5725512, 15823095, 17371050, 25295788]; CHAT [PMID 5725512, 17371050]; CLYBL [PMID 5725512, 17371050, 24334609]; COASY [PMID 5725512, 11923312, 17371050]; CPT1A [PMID 5725512, 17371050, 29425493]; CPT1B [PMID 5725512, 9344464, 17371050]; CPT1C [PMID 5725512, 17371050]; CPT2 [PMID 676035, 1528846, 5725512, 17371050]; CRAT [PMID 676035, 3759988, 5725512, 8584017, 11257506, 12526798 and 1 more]; CROT [PMID 5725512, 10486279, 17371050]; DGAT1 [PMID 5725512, 17371050]; DGAT2 [PMID 5725512, 17371050]; DLAT [PMID 2198287, 3174635, 5725512, 9045657, 16049940, 17371050 and 2 more]; ELOVL1 [PMID 5725512, 8584017, 10970790, 17371050, 23689133].
ACAT1 catalyses a step that follows the step catalysed by ELOVL2 [PMID 5725512, 12371743, 17371050]; ELOVL4 [PMID 5725512, 17371050, 18329855]; ELOVL5 [PMID 5725512, 10970790, 17371050]; ELOVL6 [PMID 5725512, 11567032, 17371050]; ELOVL7 [PMID 5725512, 17371050, 21959040]; FAR1 [PMID 5725512, 15220348, 17371050]; FAR2 [PMID 5725512, 17371050]; FASN [PMID 5725512, 7567999, 17371050]; GCAT [PMID 676035, 2263504, 3536927, 5725512, 10712613, 17371050 and 2 more]; GLYAT [PMID 657530, 676035, 931988, 3705620, 3707752, 3709573 and 6 more]; GLYATL1 [PMID 931988, 3705620, 3709573, 5725512, 7802672, 17371050]; GLYATL2 [PMID 931988, 3705620, 3709573, 5725512, 7802672, 17371050]; GNPAT [PMID 5725512, 9536089, 17371050]; GNPNAT1 [PMID 5725512, 17371050]; GPAM [PMID 5725512, 17371050]; GPAT2 [PMID 5725512, 17371050]; GPAT3 [PMID 5725512, 17371050]; GPAT4 [PMID 5725512, 17371050]; HADHB [PMID 676035, 1550553, 3709573, 7649996, 7775433, 7923814 and 17 more]; HGSNAT [PMID 5725512, 17371050]; HIBCH [PMID 3709573, 5725512, 8824301, 13457352, 17371050]; KAT2A [PMID 5725512, 17371050, 29211711]; LCLAT1 [PMID 5725512, 17371050]; LPCAT1 [PMID 5725512, 17371050]; LPCAT2 [PMID 5725512, 17371050].
ACAT1 catalyses a step that follows the step catalysed by LPCAT3 [PMID 5725512, 17371050]; LPCAT4 [PMID 5725512, 17371050]; LRAT [PMID 5725512, 17371050]; MBOAT1 [PMID 5725512, 17371050]; MBOAT2 [PMID 5725512, 17371050]; MBOAT7 [PMID 5725512, 17371050]; MLYCD [PMID 676035, 10455107, 12123667, 12955715, 17371050]; MOGAT1 [PMID 5725512, 17371050]; MOGAT2 [PMID 5725512, 17371050]; MOGAT3 [PMID 5725512, 17371050]; NAA20 [PMID 5725512, 17371050, 18570629]; NAA25 [PMID 5725512, 17371050, 18570629]; NAGS [PMID 676035, 3709573, 5725512, 7126172, 8898873, 12459178 and 3 more]; NAT1 [PMID 5725512, 17371050]; NAT2 [PMID 5725512, 17371050]; NAT8 [PMID 5725512, 17371050]; NMT1 [PMID 5725512, 17371050]; NMT2 [PMID 5725512, 17371050]; SAT1 [PMID 5725512, 7873553, 17371050]; SAT2 [PMID 5725512, 17371050]; SCP2 [PMID 676035, 10706581, 17371050]; SOAT1 [PMID 5725512, 8407899, 8584017, 9020103, 9857049, 15850387 and 1 more]; SOAT2 [PMID 5725512, 9756920, 17371050]; SPTLC1 [PMID 5725512, 9363775, 17371050]; SPTLC2 [PMID 5725512, 9363775, 17371050].
ACAT1 catalyses a step that follows the step catalysed by SPTLC3 [PMID 5725512, 9363775, 17371050]; SPTSSA [PMID 5725512, 9363775, 17371050].
ACAT1 catalyses a step that precedes the step catalysed by AACS [PMID 17371050]; ABHD14B [PMID 17371050, 31478652]; ACAA1 [PMID 676035, 3597357, 4062874, 5725512, 6766863, 10502673 and 2 more]; ACAA2 [PMID 676035, 3597357, 3709573, 4062874, 4721607, 7649996 and 17 more]; ACACA [PMID 5725512, 17371050, 20952656]; ACACB [PMID 676035, 5725512, 10677481, 17371050, 20952656]; ACLY [PMID 17371050, 22718913]; ACOT12 [PMID 5725512, 17371050]; ACSBG1 [PMID 17371050]; ACSBG2 [PMID 17371050]; ACSF3 [PMID 15469937, 17371050, 17762044, 20167786, 21846720, 34289383]; ACSL1 [PMID 676035, 8584017, 9784915, 10479480, 10548543, 10675551 and 2 more]; ACSL3 [PMID 676035, 8584017, 9784915, 10479480, 10675551, 11707336 and 1 more]; ACSL6 [PMID 15655248, 17371050]; ACSM3 [PMID 17371050]; ACSM4 [PMID 3705620, 5862532, 10434065, 12616642, 17371050, 20167786 and 1 more]; ACSM5 [PMID 3705620, 5862532, 10434065, 12616642, 17371050, 20167786 and 1 more]; ACSM6 [PMID 17371050]; ACSS1 [PMID 676035, 4326157, 11150295, 16788062, 17371050, 17762044 and 2 more]; ACSS2 [PMID 10843999, 17371050]; ACSS3 [PMID 16788062, 17371050, 17762044, 20167786, 34289383]; ALDH6A1 [PMID 676035, 1527093, 6418146, 10947204, 17371050, 20167786 and 1 more]; CHAT [PMID 5725512, 17371050]; CLYBL [PMID 5725512, 17371050, 24334609]; CPT1A [PMID 9691089, 17371050].
ACAT1 catalyses a step that precedes the step catalysed by CPT1B [PMID 9344464, 17371050]; CPT1C [PMID 17371050]; CPT2 [PMID 676035, 1528846, 1988962, 7711730, 11274214, 17371050 and 2 more]; CRAT [PMID 676035, 3759988, 5725512, 11257506, 12526798, 17371050]; DLAT [PMID 2198287, 3174635, 5725512, 9045657, 16049940, 17371050 and 2 more]; GCAT [PMID 676035, 3536927, 5725512, 10712613, 17371050, 20167786 and 1 more]; GNPNAT1 [PMID 5725512, 17371050]; HADHB [PMID 676035, 1550553, 3597357, 4062874, 7639525, 7649996 and 19 more]; HGSNAT [PMID 5725512, 17371050]; LPCAT1 [PMID 5725512, 17371050]; LPCAT2 [PMID 5725512, 17371050]; LRAT [PMID 5725512, 17371050]; NAA20 [PMID 5725512, 17371050, 18570629]; NAA25 [PMID 5725512, 17371050, 18570629]; NAGS [PMID 676035, 3709573, 5725512, 7126172, 8898873, 12459178 and 3 more]; NAT1 [PMID 5725512, 17371050]; NAT2 [PMID 5725512, 17371050]; NAT8 [PMID 5725512, 17371050]; PCCA [PMID 676035, 3460076, 5725512, 6765947, 8188292, 8434582 and 3 more]; PCCB [PMID 676035, 3460076, 5725512, 6765947, 8188292, 8434582 and 3 more]; SAT1 [PMID 5725512, 7873553, 17371050]; SAT2 [PMID 5725512, 17371050]; SCP2 [PMID 676035, 10706581, 17371050]; SLC27A2 [PMID 8584017, 9784915, 10198260, 10479480, 17371050, 21683154]; SLC27A4 [PMID 15653672, 17371050].
ACAT1 catalyses a step that precedes the step catalysed by SLC27A5 [PMID 6639941, 8584017, 17371050]; SLC33A1 [PMID 5725512, 17371050].